Organism: Mammalia
Source: CORUM 5.0

Subunits:
NHERF2
PTH1R
Plcb1

Complex: Plcb1-PTH1R-SLC9A3R2 complex